OptFlux repository model iJW145: Glycine, serine and threonine metabolism
Organism: Mycoplasmoides pneumoniae M129
1 reaction and 1 gene.
The model file names no subsystems; reactions are grouped by the subsystem or pathway that their identifiers have in BiGG, VMH, KEGG or MetaCyc, so a group may be only a fragment of its pathway.

1. 5,10-Methylenetetrahydrofolate:glycine hydroxymethyltransferase
   5,10-Methylenetetrahydrofolate + H2O + Glycine ⇌ L-Serine + Tetrahydrofolate  (cytosol)
   Genes: MPN576
   KEGG R00945